Pathway figure: Schematic diagram illustrating the mechanism underlying the effects of apelin in prostate cancer metastasis
Paper: Apelin facilitates integrin αvβ3 production and enhances metastasis in prostate cancer by activating STAT3 and inhibiting miR-8070. Tien-Huang Lin, et al. Int J Biol Sci. 2025;21(9). PMC12223769, F7
Text mining of the figure suggests these Homo sapiens genes: CRK, MAPK14, MAPK1, AIMP2, GRAP2, AHSA1, POLDIP2, MAPK11, MAPK12, MAPK13, MAPK8, MAPK9, MAPK10, EPHB2, MAPK3, STAT3, APLN, MIR8070

Caption: Schematic diagram illustrating the mechanism underlying the effects of apelin in prostate cancer metastasis. Apelin stimulation enhances integrin αvβ3-dependent prostate cancer migration and metastasis. The activation of STAT3 and inhibition of miR-8070 via the ERK, p38 and JNK pathways mediate apelin-facilitated integrin synthesis and cell motility
